SKAP1 (Homo sapiens): relations recorded in Comparative Toxicogenomics Database
Pathway Commons computed the links between genes from records about chemicals. Many just mean that two genes share a chemical or a treatment in the cited papers.

SKAP1 has its expression controlled by SKAP1-AS1 [PMID 33656867].
SKAP1 has its state changed by CXCL8 [PMID 25435355, 28238931]; HSPA1A [PMID 25435355, 31730894].
SKAP1 is affected by 4,4'-sulfonyldiphenol [PMID 31601247]; Aflatoxin B2 alpha [PMID 30157460]; CGP 52608 [PMID 28238834]; N(alpha)-methyl-L-tryptophan [PMID 31054353]; Rosiglitazone [PMID 25572481]; aflatoxin B1 [PMID 22100608, 27153756]; aldehyde [PMID 25014914]; aristolochic acid A [PMID 33212167]; benzo[a]pyrene [PMID 25435355, 27901495, 32234424]; bisphenol A [PMID 25181051, 31601247, 31715268, 34947998]; bisphenol F [PMID 31601247]; butanal [PMID 26079696]; cylindrospermopsin [PMID 24921660]; disodium selenite [PMID 18175754]; diuron [PMID 35967413]; fulvestrant [PMID 31601247]; hydrogen peroxide [PMID 20044591]; maleic acid [PMID 28392987]; nickel atom [PMID 25583101]; paracetamol [PMID 21420995]; pentanal [PMID 26079696]; phenobarbital [PMID 19159669]; propanal [PMID 26079696]; silicon dioxide [PMID 25895662]; sodium arsenite [PMID 28589171].
SKAP1 is affected by valproic acid [PMID 29154799].
SKAP1 is in a complex with RORA.